CAPS2 (Homo sapiens): relations recorded in Comparative Toxicogenomics Database
This database curates links between chemicals and genes. Its gene-to-gene pairs are inferred by rule, often only because both genes are linked to the same chemical, so the cited papers may not show a direct effect.

CAPS2 has its expression controlled by INS [PMID 28628672]; NOG [PMID 27188386]; TGFB1 [PMID 30165855].
CAPS2 is affected by 17beta-estradiol [PMID 30165855]; 3-isobutyl-1-methyl-7H-xanthine [PMID 28628672]; Arsenic [PMID 25304211]; CGP 52608 [PMID 28238834]; S-(1,2-dichlorovinyl)-L-cysteine [PMID 35811015]; aflatoxin B1 [PMID 30157460]; benzo[a]pyrene [PMID 27901495]; bis(2-ethylhexyl) phthalate [PMID 31163220]; bisphenol A [PMID 28628672, 31601247]; cadmium atom [PMID 35301059]; cisplatin [PMID 27392435]; dexamethasone [PMID 28628672]; dorsomorphin [PMID 27188386]; ethyl methanesulfonate [PMID 23649840]; formaldehyde [PMID 27664576]; indometacin [PMID 28628672]; methyl methanesulfonate [PMID 23649840, 26011545]; methylmercury chloride [PMID 28001369]; p-chloromercuribenzoic acid [PMID 26272509, 27188386]; silicon dioxide [PMID 25895662]; sunitinib [PMID 31533062]; trichostatin A [PMID 24935251, 26272509, 27188386]; valproic acid [PMID 23179753, 24383497, 24935251, 26272509, 27188386]; vorinostat [PMID 27188386].
CAPS2 is in a complex with RORA.